Organism: Mus musculus (Mouse)

Sub-pathway: AMP from adenine
Step 1 of 1: Adenine phosphoribosyltransferase, gene Aprt, UniProt P08030, EC 2.4.2.7
  AMP + diphosphate = 5-phospho-alpha-D-ribose 1-diphosphate + adenine [RHEA:16609]
  Location: Cytoplasm
  Function: Catalyzes a salvage reaction resulting in the formation of AMP, that is energically less costly than de novo synthesis.
  Evidence for the pathway: by similarity

Sub-pathway: AMP from adenosine
Step 1 of 1: Adenosine kinase, gene Adk, UniProt P55264, EC 2.7.1.20, 2.7.1.-
  adenosine + ATP => AMP + ADP + H(+) [RHEA:20824] PMID:15317590
  N(6)-methyladenosine + ATP => N(6)-methyl-AMP + ADP + H(+) [RHEA:86211]
  N(6),N(6)-dimethyladenosine + ATP => N(6),N(6)-dimethyl-AMP + ADP + H(+) [RHEA:86215]
  N(6)-(dimethylallyl)adenosine + ATP => N(6)-(dimethylallyl)adenosine 5'-phosphate + ADP + H(+) [RHEA:86219]
  Cofactors: Mg(2+)
  Regulation: Activity is inhibited by 5-iodotubercidin and 5'-amino-5'-deoxyadenosine.
  Location: Cytoplasm, cytosol. [Isoform 1]: Nucleus. [Isoform 2]: Cytoplasm
  Function: Adenosine kinase that mediates the phosphorylation of the purine nucleoside adenosine at the 5' position in an ATP-dependent manner: catalyzes phosphorylation of both unmodified and modified adenosines (PubMed:15317590, PubMed:6407470). Plays a key role in the detoxification of modified adenosines containing N(6)-methylated adenine (m6A) post-transcriptional modification (PubMed:40840445). Modified nucleosides are derived from the degradation of RNAs (mRNAs, rRNAs and tRNAs) and possess intrinsic cytotoxicity and must be cleared to prevent metabolic dysfunction (PubMed:40840445). Catalyzes the phosphorylation of the free cytosolic methylated adenosine nucleotides N(6)-methyladenosine (m6A), N(6),N(6)-dimethyladenosine (m6,6A) and N(6)-isopentenyladenosine (i6A) into adenosine monophosphate (AMP) intermediates that are further detoxified by MAPDA/ADAL (PubMed:40840445).
  Evidence for the pathway: by similarity

Pathway: AMP biosynthesis via salvage pathway (purine metabolism) in Mus musculus (Mouse).
